Organism: Homo sapiens
Category: Metabolite Pathway / Drug Action

## Summary
Doxepin is a first-generation tricyclic H1-antihistamine. H1-antihistamines interfere with the agonist action of histamine at the H1 receptor and are administered to attenuate inflammatory process in order to treat conditions such as allergic rhinitis, allergic conjunctivitis, and urticaria. Reducing the activity of the NF-κB immune response transcription factor through the phospholipase C and the phosphatidylinositol (PIP2) signalling pathways also decreases antigen presentation and the expression of pro-inflammatory cytokines, cell adhesion molecules, and chemotactic factors. Furthermore, lowering calcium ion concentration leads to increased mast cell stability which reduces further histamine release. First-generation antihistamines readily cross the blood-brain barrier and cause sedation and other adverse central nervous system (CNS) effects (e.g. nervousness and insomnia). Second-generation antihistamines are more selective for H1-receptors of the peripheral nervous system (PNS) and do not cross the blood-brain barrier. Consequently, these newer drugs elicit fewer adverse drug reactions.

## Proteins
Gβ (GNB1, P62873); Protein kinase C beta type (PRKCB, P05771); Inositol 1,4,5-trisphosphate receptor type 1 (ITPR1, Q14643); Guanine nucleotide-binding protein G(q) subunit alpha (GNAQ, P50148); 1-phosphatidylinositol 4,5-bisphosphate phosphodiesterase beta-1 (PLCB1, Q9NQ66); Gγ (GNG2, P59768); Nuclear factor NF-kappa-B p105 subunit (NFKB1, P19838); Histamine H1 receptor (HRH1, P35367)

## Metabolites
1,2-diacyl-sn-glycerol; Calcium; Doxepin; Guanosine diphosphate; Guanosine triphosphate; Histamine; Inositol 1,4,5-trisphosphate; Water; phosphatidylinositol 4,5-bisphosphate

## Reactions
1. Transport: Calcium [Endoplasmic Reticulum] => Calcium [Cytoplasm]; transporter: Inositol 1,4,5-trisphosphate receptor type 1 (ITPR1)
2. Histamine H1 receptor (Homo sapiens)_Gαq (Homo sapiens)_Guanosine diphosphate_Gβγ (Homo sapiens) (HRH1, GNAQ, GNB1, GNG2) => Histamine_Histamine H1 receptor (Homo sapiens) (HRH1) + Guanosine triphosphate_Gαq (Homo sapiens) (GNAQ) + Gβγ (GNB1, GNG2); in Cell Membrane
3. Water + phosphatidylinositol 4,5-bisphosphate => 1,2-diacyl-sn-glycerol + Inositol 1,4,5-trisphosphate; catalysed by 1-phosphatidylinositol 4,5-bisphosphate phosphodiesterase beta-1 (PLCB1); in Cell Membrane

## Regulation
[Guanosine triphosphate:Gαq] activates (+) Phospholipase C, beta 1
Histamine activates (+) [Histamine H1 receptor:Gαq:Guanosine diphosphate:Gβγ]
1,2-Diacyl-sn-glycerol activates (+) protein kinase C beta
Inositol 1,4,5-trisphosphate activates (+) Inositol 1,4,5-trisphosphate receptor type 1 (ITPR1)
protein kinase C beta activates (+) Nuclear factor NF-kappa-B p105 subunit (NFKB1)
Calcium activates (+) protein kinase C beta
Doxepin inhibits (-) [Histamine:Histamine H1 receptor]

## Linked pathways
Mast Cells Release Histamine via Histamine

## References
PMID 22035879, PMID 7913608, PMID 2174351, PMID 11118617, PMID 10760467, PMID 9628581, PMID 27108799, PMID 3095147, PMID 16710414, PMID 10833460, PMID 17974005

Pathway: Doxepin H1-Antihistamine Action (SMP0059872, PW060816)